The Mitochondrial Outer Membrane-associated Protein Degradation (MOM-APD) Family (TC 3.A.32)
============================================================

Transporter Classification Database family. Class 3: Primary Active Transporters; subclass 3.A: P-P-bond-hydrolysis-driven transporters.

The Mitochondrial Outer Membrane-associated Protein Degradation (MOM-PD) Family Maintaining the essential functions of mitochondria requires mechanisms to recognize and remove misfolded proteins (quality control pathways for misfolded mitochondrial proteins). Metzger et al. 2020 establish temperature-sensitive (ts-) peripheral mitochondrial outer membrane (MOM) proteins as novel model QC substrates in Saccharomyces cerevisiae. The ts- proteins sen2-1HA(ts) and sam35-2HA(ts) are degraded from the MOM by the ubiquitin-proteasome system. Ubiquitination of sen2-1HA(ts) is mediated by the ubiquitin ligase (E3) Ubr1, while sam35-2HA(ts) is ubiquitinated primarily by San1. Mitochondria-associated degradation (MAD) of both substrates requires the SSA family of Hsp70s and the Hsp40 Sis1, providing evidence for chaperone involvement in MAD. In addition to a role for the Cdc48-Npl4-Ufd1 AAA-ATPase complex, Doa1 and a mitochondrial pool of the transmembrane Cdc48 adaptor, Ubx2, are implicated in their degradation. Thus, a unique QC pathway comprised of a combination of cytosolic and mitochondrial factors distinguishes it from other cellular QC pathways (Metzger et al. 2020).